Pathway figure: The reprogramming of metabolism in cancer
Paper: The Adaptive Complexity of Cancer. Youcef Derbal. Biomed Res Int. 2018;2018:5837235. PMC6304530, F1
Possible Homo sapiens genes, matched automatically to the figure's text: IL16, PTEN, MTOR, MYC, GLS

Caption: The reprogramming of metabolism in cancer involves positive feedback loops with metabolic outputs such as amino-acids, lactate, and ATP serving as stimuli of the signaling pathways, which are in turn driving the upstream regulators of metabolic enzymes [–]. PPP, pentose phosphate pathway; ATP, adenosine triphosphate; AMP, adenosine monophosphate; dNTP, deoxynucleotide; α-KG, α-ketoglutarate.
